Reaction: 2 H(+) (MNXM1) + 2 a reduced cytochrome c2 (MNXM5156) + dimethyl sulfoxide (MNXM745) = dimethyl sulfide (MNXM444) + 2 an oxidized cytochrome c2 (MNXM5155) + H2O (WATER)
Mass and charge balanced.
Compounds:
- H(+) (MNXM1; mnx:PROTON), H, charge 1, SMILES [H+]
- a reduced cytochrome c2 (MNXM5156; metacycM:Reduced-cytochromes-c2), C34H32FeN4O4S2*2, charge -2, SMILES [*]SC(C)C1=C(C)C2=CC3=C(C(C)S[*])C(C)=C4C=C5C(C)=C(CCC(=O)[O-])C6=[N+]5[Fe-2]5(N7C(=CC1=[N+]25)C(C)=C(CCC(=O)[O-])C7=C6)N43
- dimethyl sulfoxide (MNXM745; chebi:28262), C2H6OS, charge 0, SMILES CS(C)=O
- dimethyl sulfide (MNXM444; chebi:17437), C2H6S, charge 0, SMILES CSC
- an oxidized cytochrome c2 (MNXM5155; metacycM:Oxidized-cytochromes-c2), C34H32FeN4O4S2*2, charge -1, SMILES [*]SC(C)C1=C(C)C2=CC3=C(C(C)S[*])C(C)=C4C=C5C(C)=C(CCC(=O)[O-])C6=[N+]5[Fe-]5(N7C(=CC1=[N+]25)C(C)=C(CCC(=O)[O-])C7=C6)N43
- H2O (WATER; mnx:WATER), H2O, charge 0, SMILES [H]O[H]

The same reaction in each source database:
- KEGG: Dimethyl sulfide + 2 Ferricytochrome c2 + H2O <=> Dimethyl sulfoxide + 2 Ferrocytochrome c2 + 2 H+
- ModelSEED: H2O + Methyl sulfide + 2 Ferricytochrome c2 = 2 H+ + DMSO + 2 Ferrocytochrome c2
- ModelSEED: H2O + Methyl sulfide + 2 Oxidized-cytochromes-c2 = 2 H+ + DMSO + 2 Reduced-cytochromes-c2

Names: dimethyl sulfide:ferricytochrome-c2 oxidoreductase; R09500; Ddh (gene name); RXN-9763.c; dimethyl sulfide:cytochrome c2 reductase
EC numbers: 1.8.2.4 (dimethyl sulfide:cytochrome c2 reductase)
Source identifiers: KEGG R09500, ModelSEED rxn16342, ModelSEED rxn25825
MetaNetX MNXR191362
